UDP-N-acetyl-alpha-D-glucosamine biosynthesis in Pseudomonas aeruginosa (strain ATCC 15692 / DSM 22644 / CIP 104116 / JCM 14847 / LMG 12228 / 1C / PRS 101 / PAO1)

Class: Nucleotide-sugar biosynthesis

Sub-pathway: N-acetyl-alpha-D-glucosamine 1-phosphate from alpha-D-glucosamine 6-phosphate (route II)
Step 2 of 2: Bifunctional protein GlmU, gene glmU (PA5552), UniProt Q9HT22, EC 2.7.7.23, 2.3.1.157
  alpha-D-glucosamine 1-phosphate + acetyl-CoA = N-acetyl-alpha-D-glucosamine 1-phosphate + CoA + H(+) [RHEA:13725]
  N-acetyl-alpha-D-glucosamine 1-phosphate + UTP + H(+) = UDP-N-acetyl-alpha-D-glucosamine + diphosphate [RHEA:13509]
  Cofactors: Mg(2+)
  Location: Cytoplasm
  Function: Catalyzes the last two sequential reactions in the de novo biosynthetic pathway for UDP-N-acetylglucosamine (UDP-GlcNAc). The C-terminal domain catalyzes the transfer of acetyl group from acetyl coenzyme A to glucosamine-1-phosphate (GlcN-1-P) to produce N-acetylglucosamine-1-phosphate (GlcNAc-1-P), which is converted into UDP-GlcNAc by the transfer of uridine 5-monophosphate (from uridine 5-triphosphate), a reaction catalyzed by the N-terminal domain.
  Evidence for the pathway: by sequence model

Sub-pathway: UDP-N-acetyl-alpha-D-glucosamine from N-acetyl-alpha-D-glucosamine 1-phosphate
Step 1 of 1: Bifunctional protein GlmU, gene glmU (PA5552), UniProt Q9HT22, EC 2.7.7.23, 2.3.1.157
  alpha-D-glucosamine 1-phosphate + acetyl-CoA = N-acetyl-alpha-D-glucosamine 1-phosphate + CoA + H(+) [RHEA:13725]
  N-acetyl-alpha-D-glucosamine 1-phosphate + UTP + H(+) = UDP-N-acetyl-alpha-D-glucosamine + diphosphate [RHEA:13509]
  Cofactors: Mg(2+)
  Location: Cytoplasm
  Function: Catalyzes the last two sequential reactions in the de novo biosynthetic pathway for UDP-N-acetylglucosamine (UDP-GlcNAc). The C-terminal domain catalyzes the transfer of acetyl group from acetyl coenzyme A to glucosamine-1-phosphate (GlcN-1-P) to produce N-acetylglucosamine-1-phosphate (GlcNAc-1-P), which is converted into UDP-GlcNAc by the transfer of uridine 5-monophosphate (from uridine 5-triphosphate), a reaction catalyzed by the N-terminal domain.
  Evidence for the pathway: by sequence model
